Organism: Rattus norvegicus
Source: CORUM
Cell line: brain
Purification: anti bait coimmunoprecipitation
Reference: PMID 12388589

Subunits (4):
- G3bp2 (G3BP stress granule assembly factor 2): GTPase activating protein 
- Pabpc1 (poly(A) binding protein, cytoplasmic 1): Polyadenylate-binding protein 1 
- Rack1 (receptor for activated C kinase 1): Receptor of activated protein C kinase 1 
- Rimbp2 (RIMS binding protein 2): RIMS-binding protein 2

Complex: RACK1-containing mRNP complex
Functions: regulation of translation; RNA binding; synaptic transmission; plasma membrane
